Type: complex
Organism: Homo sapiens

Curated causal relations that act on it:
1. MCM8 (DNA helicase MCM8) is a component of [this complex].
  Evidence (PMID 30743181; Homo sapiens): A newly identified helicase complex that is emerging as an important mediator of DNA repair and guardian of genomic integrity is formed between the minichromosome maintenance (MCM) 8 and 9 proteins
2. MCM9 (DNA helicase MCM9) is a component of [this complex].
  Evidence (PMID 30743181; Homo sapiens): A newly identified helicase complex that is emerging as an important mediator of DNA repair and guardian of genomic integrity is formed between the minichromosome maintenance (MCM) 8 and 9 proteins

Regulated entity: MCM8-MCM9 DNA helicase complex
Identifier: SIGNOR-C731
Members: MCM8, MCM9